MNXR194752: reaction in the MetaNetX namespace

Reaction: 2 NTP + Single-stranded DNA = ssDNA/pppN(pN) hybrid + diphosphate
Not balanced or not checked.
Compounds:
- NTP (MNXM1137145; sabiorkM:1674)
- Single-stranded DNA (MNXM741574; sabiorkM:5026), C15H27O19P4*3, charge 0, SMILES [*]C1CC(OP(=O)(O)O)C(COP(=O)(O)OC2CC([*])OC2COP(=O)(O)OC2CC([*])OC2COP(=O)(O)O)O1
- ssDNA/pppN(pN) hybrid (MNXM1137186; sabiorkM:31413)
- diphosphate (MNXM11; chebi:33019), HO7P2, charge -3, SMILES [H]OP(=O)([O-])OP(=O)([O-])[O-]
EC numbers: 2.7.7.n16

The same reaction in each source database:
- SABIO-RK 15286: 2 NTP + Single-stranded DNA = Diphosphate + ssDNA/pppN(pN) hybrid
